Organism: Homo sapiens

Regulation collected from pathway and interaction resources:
1. AR (Androgen receptor) regulates transcription of [this gene product] [HTRIdb; PMID 20610535]
2. FOXP3 (Forkhead box protein P3) regulates transcription of [this gene product] [HTRIdb; PMID 20554955]

Intercellular roles and location: intracellular

Target: DENND6A
Identifier: Q8IWF6
Protein name: Protein DENND6A